Regulon: T-box(Arg) regulon
Species: Lactobacillus salivarius subsp. salivarius UCC118
Database: RegPrecise 3
Biological process: Amino acid metabolism
Effector: Arg-tRNA
Regulator family: RF00230
Regulog: T-box(Arg) - Lactobacillaceae
Regulator type: RNA regulatory element
Size: 1 genes in 1 operons
Method: comparative genomics reconstruction; positions are relative to the first gene's start codon

Regulated operons:
- argS. Element: ACTATTCTATGATAG... at -215 (score 73.2). Genes: argS (LSL_0677): Arginyl-tRNA synthetase (EC 6.1.1.19).
